Organism: Homo sapiens
Source: Surfaceome, subclasses

Members (2):
1. SLC14A1, SLC14A2

Category: Other;SLC;SLC14